Ortholog: protease YdgD
KEGG ortholog K04775
Symbol: ydgD
EC: 3.4.21.-

## Functional classification
  KEGG Orthology (KO) > Brite Hierarchies > Protein families: metabolism > Peptidases and inhibitors
  Peptidases and inhibitors > Serine peptidases > Family S1: chymotrypsin family

## Genes in model organisms
  Escherichia coli K-12 MG1655: ydgD

## Cross-references
  COG: COG3591
